Decreased, Triiodothyronine (T3) in tissues leads to Altered, Thyroid hormone-dependent gene expression
Key event relationship 2239, AOP-Wiki
Upstream event: Decreased, Triiodothyronine (T3) in tissues
Downstream event: Altered, Thyroid hormone-dependent gene expression

Taxa (evidence): African clawed frog

Part of:
- Type II iodothyronine deiodinase (DIO2) inhibition leading to altered amphibian metamorphosis (AOP 190)